Organism: Homo sapiens
Source: CORUM
Cell line: HEK-293 cells
Purification: bioluminescence resonance energy transfer
Reference: PMID 17041250

Subunits (2):
- ARRB1 (arrestin beta 1): Beta-arrestin-1
- MC4R (melanocortin 4 receptor): Melanocortin receptor 4

Complex: ARRB1-MC4R complex
Sustained exposure of human embryonic kidney 293 cells to Agrp induced endocytosis of the MC3R or the MC4R. The extent and kinetics of Agrp-promoted MCR endocytosis were similar to the endocytosis induced by melanocortins. After binding of Agrp both melanocortin receptors (MCRs) interacted with beta-arrestin 1. In line with this observation, in COS-7 cells co-expression of beta-arrestins enhanced Agrp-induced MCR endocytosis, whereas in human embryonic kidney 293 cells co-transfection of beta-arrestin-specific small interference RNAs diminished Agrp-promoted endocytosis. Agrp does not solely act by directly blocking MCR signaling but also by reducing the amount of MCR molecules accessible to melanocortins at the cell surface (PMID: 17041250).
Functions: G protein-coupled receptor internalization; melanocortin receptor activity; G protein-coupled receptor signaling pathway
